MNXR190842: L-carnitine/D-carnitine antiporter (periplasm)

Reaction: D-Carnitine (MNXM1102523) [side 1] + (R)-carnitine (MNXM1105737) [side 2] = D-Carnitine (MNXM1102523) [side 2] + (R)-carnitine (MNXM1105737) [side 1]
Mass and charge balanced. Transport between compartments.
Compounds:
- D-Carnitine (MNXM1102523; biggM:crn__D)
- (R)-carnitine (MNXM1105737; chebi:16347), C7H15NO3, charge 0, SMILES C[N+](C)(C)C[C@H](O)CC(=O)[O-]

The same reaction in each source database:
- BiGG CRNt8pp (L-carnitine/D-carnitine antiporter (periplasm)): L-Carnitine [cytosol] + D-Carnitine [periplasm] = D-Carnitine [cytosol] + L-Carnitine [periplasm]
